Automatic matches of the figure's words to Homo sapiens gene names (unchecked): EGFR, FAS, SCAP, ACACA, ACACB, GSK3B, HMGCR, SIRT1, LDLR
Automatic matches of the figure's words to Mus musculus gene names (unchecked): Egfr, Fas, Scap, Acaca, Acacb, Gsk3b, Scd1, Hmgcr, Sirt1, Ldlr

Caption: Regulation of SCAP/SREBP activation in Cancer Cells.In cancer cells, oncogenic EGFR signaling increases glucose uptake and enhances the synthesis of UDPGlcNAc, the end-product of the hexosamine synthesis pathway, promoting the N-glycosylation of SCAP, which enables SCAP dissociation from INSIG and leads to SCAP/SREBP trafficking from the ER to the Golgi. In the Golgi, SREBPs are sequentially cleaved by S1P and S2P proteases to release their NH2-terminal forms, which enter into the nucleus to activate the expression of key lipogenic genes, including themselves, forming a feedforward loop to activate lipid metabolism. Moreover, the newly synthesized INSIG1, cholesterol and unsaturated fatty acids mediated by SREBPs enhance the binding of INSIG and SCAP to retain SCAP/SREBP complex in the ER, forming a negative feedback loop to regulate SREBP activation. In addition, the nuclear SREBP forms are degraded by ubiquitin E3 ligase FBXW-mediated proteasome system, a process regulated by phosphorylation, acetylation and sumoylation by GSK3β, SIRT1 and PIAsy, respectively. Recently, miR-29 was found to be transcriptionally upregulated by SREBP-1, and in turn to inhibit SCAP and SREBP expression, mediating an additional negative feedback loop controlling this signaling pathway. Various inhibitors shown in blue, which inhibit SREBP translocation or maturation, have been tested in cancer cells and have shown promising anti-tumor effects. Abbreviation: ACACA, acetyl-coA carboxylase alpha; ACACB, acetyl-coA carboxylase beta; EGFR, epidermal growth factor receptor; ER, endoplasmic reticulum; FAs, fatty acids; FASN, fatty acid synthase; FBXW, F-box and WD repeat domain containing; GSK3β, glycogen synthase kinase-3 beta; HMGCR, hydroxymethylglutaryl-CoA reductase; INSIG, insulin-induced gene proteins; LDLR, low density lipoprotein receptor; PIASy, STAT Y; S1P, site-1 protease; S2P, site-2 protease; SCAP, SREBP cleavage-activating protein; SIRT1, sirtuin 1; SREBP, Sterol regulatory element-binding proteins; nSREBPs, nuclear forms of SREBPs.
Paper: SCAP/SREBPs Are Central Players in Lipid Metabolism and Novel Metabolic Targets in Cancer Therapy. Xiang Cheng, et al. Curr Top Med Chem. 2018;18(6):484-493. PMC6214187, F1
Pathway figure: SCAP/SREBPs Are Central Players in Lipid Metabolism and Novel Metabolic Targets in Cancer Therapy
